SMARCAD1
Type: protein
Organism: Homo sapiens
Identifier: Q9H4L7
Protein name: SWI/SNF-related matrix-associated actin-dependent regulator of chromatin subfamily A containing DEAD/H box 1

Targets:
1. SMARCAD1 up-regulates the activity of HDAC1 by binding. PMID 21549307
2. SMARCAD1 up-regulates the activity of TRIM28 by binding. PMID 21549307